Organism: Streptococcus thermophilus CNRZ1066
Source: RegPrecise 3
Regulator type: RNA regulatory element
Size: 2 genes in 1 operons
Method: comparative genomics reconstruction; positions are relative to the first gene's start codon

Regulated operons:
- ribU-SP_0489. Element: AGGGTCTTCGGGGCA... at -126 (score 110.8). Genes: ribU (str0268): Substrate-specific component RibU of riboflavin ECF transporter; SP_0489 (str0269): Membrane-associated phospholipid phosphatase.

Regulon: FMN regulon
Biological process: Riboflavin biosynthesis
Effector: Flavin mononucleotide
Regulator family: RF00050
Regulog: FMN - Streptococcaceae
